MNXR164054: reaction in the MetaNetX namespace

Reaction: a 2-hydroxyflavanone (MNXM743740) = a 2'-hydroxy-beta-oxodihydrochalcone (MNXM743971)
Mass and charge balanced.

The same reaction in each source database:
- MetaCyc RXN-18731: a 2-hydroxyflavanone <=> a 2'-hydroxy-beta-oxodihydrochalcone
